6-methoxypodophyllotoxin biosynthesis (MetaCyc pathway; reactions matched in BKMS-react)

1. (-)-yatein + 2-oxoglutarate + O2 = (-)-deoxypodophyllotoxin + succinate + CO2 + H2O
   enzyme: (-)-deoxypodophyllotoxin synthase (EC 1.14.20.8)
   note: natural substrates
   ids: MetaCyc RXN-16344; BRENDA BR51567
2. (-)-deoxypodophyllotoxin + reduced [NADPH-hemoprotein reductase] + dioxygen = beta-peltatin + oxidized [NADPH-hemoprotein reductase] + H2O
   enzyme:  (EC 1.14.14)
   note: natural substrates, generic, protein
   ids: MetaCyc RXN-8735
3. beta-peltatin-A methyl ether + dioxygen + reduced two electron carrier = 6-methoxypodophyllotoxin + H2O + oxidized electron carrier
   enzyme:  (EC 1)
   note: natural substrates, generic
   ids: MetaCyc RXN-8738
4. S-adenosyl-L-methionine + beta-peltatin = H+ + beta-peltatin-A methyl ether + S-adenosyl-L-homocysteine
   enzyme:  (EC 2.1.1)
   note: natural substrates
   ids: MetaCyc RXN-8736
Gene names in square brackets are Swiss-Prot proteins with that EC number.